Reaction: AMP + GTP <-> ADP + GDP (SABIO-RK)

Arabidopsis thaliana: guanylate kinase (EC 2.7.4.8), GK-1 (P93757). Source: Cloning of the guanylate kinase homologues AGK-1 and AGK-2 from Arabidopsis thaliana and characterization of AGK-1 (PMID 10632732).
  - AMP + GTP => ADP + GDP; concentration(GTP) 0.002 M, specific enz. activity 6.667e-08 mol s^-1 g^-1, concentration(AMP) 0.002 M
Homo sapiens: nucleoside-triphosphate---adenylate kinase (EC 2.7.4.10), AK4 (P27144). Source: Evidence of an intact N-terminal translocation sequence of human mitochondrial adenylate kinase 4 (PMID 19766732).
  - AMP + GTP => ADP + GDP; rate law Michaelis-Menten; recombinant; pH 7.6, 37 °C; concentration(unknown compound) 0.08 mg/ml, concentration(GTP) 0.005 M, concentration(AMP) 1e-06 to 0.04 M, Vmax/Km(AMP) 0.95 l g^-1 s^-1, Vmax 1.333e-06 ± 5.833e-08 mol s^-1 g^-1, Km(AMP) 1.4e-06 ± 1e-07 M